# SGTA (small glutamine rich tetratricopeptide repeat co-chaperone alpha)

Organism: Homo sapiens
Source: PhosphoSitePlus regulatory sites

Modified sites with a known effect (1):
- S305 phosphorylation: QIRSRTPsASNDDQQ | function: molecular association, regulation | protein binding: PDGFRA (induced) | PMID 20736484

Protein type: Chaperone
UniProt: O43765
